caffeine degradation V (bacteria, via trimethylurate)

Organisms with evidence: Pseudomonas sp. CBB1
Source: MetaCyc
The source copy stores no step order; order and directions below are inferred from shared metabolites.

Identifier: PWY-6633
Synonyms: caffeine C-8 oxidation pathway; caffeine degradation V (bacteria, to trimethylurate)
Pathway class: Caffeine Degradation
Expected taxonomic range: Bacteria

Reactions in order:
1. caffeine + a ubiquinone + H2O => 1,3,7-trimethylurate + an ubiquinol (EC 1.17.5.2; RXN-11523)
   enzyme: caffeine:ubiquinone oxidoreductase, gene not recorded (protein caffeine dehydrogenase small subunit + caffeine dehydrogenase medium subunit + caffeine dehydrogenase large subunit)
   enzyme: caffeine:ubiquinone oxidoreductase [Pseudomonas sp. CBB1], encoded by cdhA, cdhB, cdhC
2. caffeine + oxygen + H2O => 1,3,7-trimethylurate + hydrogen peroxide (RXN-11522)
   enzyme: caffeine oxidase, gene not recorded
3. 1,3,7-trimethylurate + oxygen + NADH + H+ => 1,3,7-trimethyl-5-hydroxyisourate + NAD+ + H2O (EC 1.14.13.212; RXN-15454)
   enzyme: trimethyluric acid monooxygenase [Pseudomonas sp. CBB1], encoded by tmuM (I7ASS7); cofactors: FAD
   follows step 1
4. 1,3,7-trimethyl-5-hydroxyisourate + H2O => 3,6,8-trimethyl-2-oxo-4-hydroxy-4-carboxy-5-ureidoimidazoline + H+ (EC 3.5.2.-; RXN-15455; spontaneous)
5. 3,6,8-trimethyl-2-oxo-4-hydroxy-4-carboxy-5-ureidoimidazoline + H+ => S-(+)-3,6,8-trimethylallantoin + CO2 (EC 4.1.1.-; RXN-15456)
   enzyme: 3,6,8-trimethyl-2-oxo-4-hydroxy-4-carboxy-5-ureidoimidazoline decarboxylase, gene not recorded
6. S-(+)-3,6,8-trimethylallantoin + H2O => 1,6,8-trimethylallantoate + H+ (RXN-17331)
   no enzyme is linked to this step in the database
7. 1,6,8-trimethylallantoate + H2O => glyoxylate + N,N'-dimethylurea + N-methylurea (RXN-17332)
   no enzyme is linked to this step in the database

Genes (4): cdhA, cdhB, cdhC, tmuM
